cholesteryl myristate
Mus musculus, Comparative Toxicogenomics Database, MeSH C032561

Interactions in context:
- [LIPC gene mutant form co-treated with LIPG gene mutant form] results in increased abundance of cholesteryl myristate (PMID 24777581)
- LIPG gene mutant form affects the abundance of cholesteryl myristate (PMID 24777581)

Effects on cell and tissue processes:
- [Dietary Fats affects regulation of lipid metabolic process] which results in decreased abundance of cholesteryl myristate, in Colon, Epithelium (PMID 29346762)
